Relations of Homo sapiens MIR4299 in Comparative Toxicogenomics Database, through Pathway Commons

MIR4299 is affected by butanal [PMID 26079696]; paraquat [PMID 28619522].